A compound

Properties:
Formula: C20H20O4
Exact mass: 324.1362
Mol weight: 324.37

Classification:
Phytochemical compounds > Phenylpropanoids > Lignans > Lignans

The compound described above: Otobain
KEGG compound C10728

Cross-references:
CAS: 3738-01-0
PubChem: 12911
ChEBI: 7803
KNApSAcK: C00002614
J-GLOBAL: J20.727F
